Hepatic CYP7A1, increased
Key event 2424, AOP-Wiki

Level of organisation: Cellular
Upstream events: Ileal FGF15/FGF19 secretion, decreased
Downstream events: Intrahepatic bile acid burden, increased

Part of:
- Intestinal FXR inhibition leading to steatohepatitis via gut‑liver axis dysregulation (AOP 642, as key event)